PM20D2: innate immunity interactions
Curated in InnateDB. Organism: Homo sapiens.

- ZSCAN1 interacts with PM20D2 (physical association). anti tag coimmunoprecipitation, epithelial cell, embryonic kidney cell line, PMID 26186194